UBP3
Saccharomyces cerevisiae S288C, Gene Ontology annotations (SGD)

Regulator gene: S000000953, mRNA-binding ubiquitin-specific protease UBP3

Targets (1):
- IRA2 (S000005441), Ras GTPase activating protein IRA2: target of cysteine-type deubiquitinase activity, mutant phenotype, PMID 23476013
